AMP biosynthesis via salvage pathway in Burkholderia pseudomallei (strain 668)

Class: Purine metabolism

Sub-pathway: AMP from ADP
Step 1 of 1: Adenylate kinase, gene adk (BURPS668_0924), UniProt A3N6K4, EC 2.7.4.3
  AMP + ATP = 2 ADP [RHEA:12973]
  Location: Cytoplasm
  Evidence for the pathway: by sequence model

Sub-pathway: AMP from adenine
Step 1 of 1: Adenine phosphoribosyltransferase, gene apt (BURPS668_0588), UniProt A3N5L9, EC 2.4.2.7
  AMP + diphosphate = 5-phospho-alpha-D-ribose 1-diphosphate + adenine [RHEA:16609]
  Location: Cytoplasm
  Evidence for the pathway: by sequence model
